rubber degradation I (MetaCyc pathway)

1 reaction in ModelSEED biochemistry, ordered through shared intermediates.

1. O2 + cis-14-isoprene <=> (4Z,8Z)-4,8-dimethyl-12-oxotrideca-4,8-dienal
  unnamed reaction, rxn41912; EC 1.13.11.85

Classes: Rubber Degradation; Polymeric Compound Degradation; Degradation/Utilization/Assimilation